Curated chemical-gene interactions, Comparative Toxicogenomics Database
Organism: Bos taurus

The compound binds to protein:
- ALB (PMID 17383242)

Compound: calycosin-7-O-beta-D-glucoside (MeSH C526426)
